benazol P
Homo sapiens, Comparative Toxicogenomics Database, MeSH C033674

Benazol P affects the expression of mRNA:
- A1BG, AADAC, ABAT, ACSM1, ACSM2B, ACSM3, ADAM9, AGXT, AHSG, AKR1B10, AKR1C1, AKR1C2, ALDH3A1, ALPL, ANG, ANGPTL4, ANGPTL8, ANXA3, AOC3, APOA1, APOA4, APOA5, APOL2, APOM, AREG, BCAM, BNIP3, CAPG, CAPN2, CD24, CD36, CD9, CITED2, CLU, CPN1, CTSS, CTSV, CYP2D6, CYP2D7, CYP3A5, CYP3A7, DPP4, EGR1, EPO, F2, FAS, FREM1, FURIN, G6PC1, GBA1, GCK, GIP, GSN, GSTP1, HAMP, HIF1A, HK2, HNMT, HOXD3, HP, IL18, IL1RN, ITGA3, ITGB2, ITGB4, ITIH1, LAMA3, LYPD3, MBL2, MMP11, MMP7, MSLN, NR1I2, ORM1, ORM2, PCSK9, PKLR, PLAU, PSEN2, RENBP, RORA, SAA4, SERPINA11, SERPINA12, SERPINA3, SERPINA4, SERPINA7, SERPINB2, SERPINB8, SERPINE2, SERPINF1, SERPINF2, SLC17A5, SLC1A4, SLC2A1, SLC2A10, SLC2A2, SLC2A4, SLC2A8, SLC37A4, SLC38A3, SLC3A2, SLC43A2, SLC6A6, SLC7A11, SLC7A2, SLC7A5, SLC7A6, SPINT1, SPINT2, SPP1, SULT2A1, SULT2B1, TF, TFR2, THBS3, TIMP1, TIMP2, TIMP4, UGT1A9, UGT2B7, VEGFA, WNT7B (PMID 36586167)

Benazol P results in decreased expression of mRNA:
- ALB, APOC3, FGA, FGB, FGG, IGF2 (PMID 36586167)

Benazol P results in increased expression of mRNA:
- CYP1A1, CYP1A2, UGT1A1, UGT1A6 (PMID 36586167)

Benazol P results in increased activity of protein:
- ESR1 (PMID 34388645)
- NR1I3 (PMID 28927721)

Benazol P binds to protein:
- ALB (PMID 26454115)

Benazol P results in decreased activity of protein:
- AR (PMID 24642098)

Interactions in context:
- benazol P binds to and results in decreased activity of AHR protein (PMID 36586167)
- CYP3A4 protein results in increased metabolism of benazol P (PMID 27743791)

Effects on cell and tissue processes:
- benazol P results in increased negative regulation of cell population proliferation, in HEK293 Cells (PMID 29555536)
